L-leucine biosynthesis in Ignicoccus hospitalis (strain KIN4/I / DSM 18386 / JCM 14125)

Class: Amino-acid biosynthesis

Sub-pathway: L-leucine from 3-methyl-2-oxobutanoate
Step 1 of 4: Probable 2-isopropylmalate synthase, gene leuA (Igni_0983), UniProt A8AB61, EC 2.3.3.13
  3-methyl-2-oxobutanoate + acetyl-CoA + H2O = (2S)-2-isopropylmalate + CoA + H(+) [RHEA:21524]
  Cofactors: a divalent metal cation
  Function: Catalyzes the condensation of the acetyl group of acetyl-CoA with 3-methyl-2-oxobutanoate (2-oxoisovalerate) to form 3-carboxy-3-hydroxy-4-methylpentanoate (2-isopropylmalate).
